MNXR167705: reaction in the MetaNetX namespace

Reaction: reduced [NADPH--hemoprotein reductase] (MNXM1090405) + (5Z,8Z,11Z,14Z,17Z)-eicosapentaenoate (MNXM727959) + O2 (MNXM735438) = oxidized [NADPH--hemoprotein reductase] (MNXM1090406) + (17S,18R)-epoxy-(5Z,8Z,11Z,14Z)-eicosatetraenoate (MNXM1368189) + H2O (WATER)
Not balanced or not checked.
Compounds:
- reduced [NADPH--hemoprotein reductase] (MNXM1090405; rheaG:11964)
- (5Z,8Z,11Z,14Z,17Z)-eicosapentaenoate (MNXM727959; chebi:58562), C20H29O2, charge -1, SMILES CC/C=C\C/C=C\C/C=C\C/C=C\C/C=C\CCCC(=O)[O-]
- O2 (MNXM735438; chebi:15379), O2, charge 0, SMILES O=O
- oxidized [NADPH--hemoprotein reductase] (MNXM1090406; rheaG:11965)
- (17S,18R)-epoxy-(5Z,8Z,11Z,14Z)-eicosatetraenoate (MNXM1368189; chebi:76635), C20H29O3, charge -1, SMILES CC[C@H]1O[C@H]1C/C=C\C/C=C\C/C=C\C/C=C\CCCC(=O)[O-]
- H2O (WATER; mnx:WATER), H2O, charge 0, SMILES [H]O[H]

The same reaction in each source database:
- Rhea 39783: (5Z,8Z,11Z,14Z,17Z)-eicosapentaenoate + reduced [NADPH--hemoprotein reductase] + O2 = (17S,18R)-epoxy-(5Z,8Z,11Z,14Z)-eicosatetraenoate + oxidized [NADPH--hemoprotein reductase] + H2O + H(+)
